dihydroxyphenyl-5-methyloxazoline-VibF (cpd23152) in ModelSEED biochemistry

formula C25H35N4O12PR2S, charge 0; SMILES *[NH2+][C@@H](COP(=O)([O-])OCC(C)(C)[C@@H](O)C(=O)NCCC(=O)NCCSC(=O)C1N=C(c2cccc(O)c2O)OC1C)C(*)=O

Synonyms: CPD-11949; a dihydroxyphenyl-5-methyloxazoline-[VibF]

MetaCyc CPD-11949

Formed in:
- L-Threonine + 2,3-dihydroxybenzoate-VibB + VibF <=> 2 H2O + dihydroxyphenyl-5-methyloxazoline-VibF + VibB (rxn21288)
- ATP + L-Threonine + 2,3-dihydroxybenzoate-VibB + VibF <=> H2O + PPi + AMP + ACP + dihydroxyphenyl-5-methyloxazoline-VibF (rxn48333)
Consumed in:
- dihydroxyphenyl-5-methyloxazoline-VibF + DHB-NSPD <=> H+ + DHP-mOx-NS-DHB + VibF (rxn21291)
- dihydroxyphenyl-5-methyloxazoline-VibF + DHP-mOx-NS-DHB <=> H+ + Vibriobactin + VibF (rxn21292)